MNXR142964: Ferrichrome minus Fe(III) exchange

Reaction: deferrichrome (MNXM1107427) [side 1] = deferrichrome (MNXM1107427) [side 2]
Mass and charge balanced. Transport between compartments.

The same reaction in each source database:
- BiGG EX_fecrm_un_e (Ferrichrome minus Fe(III) exchange): Ferrichrome minus Fe(III) [model boundary] = Ferrichrome minus Fe(III) [extracellular]
